ARFGAP2 promotes STING1 proton channel activity in the trans-Golgi (Human).
Organism: Homo sapiens
Type: Gene Ontology causal activity model

Activities in causal order:
1. channel activator activity, enabled by ARFGAP2 [direct assay: PMID 39947179]
   input: STING1 [PMID 39947179]
   occurs in: Golgi membrane [PMID 39947179]
   part of: positive regulation of cytokine production [PMID 39947179]
   directly positively regulates (+) step 2 (STING1 proton channel activity) [direct assay: PMID 39947179]

2. proton channel activity, enabled by STING1 [direct assay: PMID 39947179]
   hydron (located in lumenal side of trans-Golgi network membrane) => hydron (located in cytosol) [PMID 37535724]
   occurs in: trans-Golgi network membrane [PMID 39947179]
   part of: positive regulation of cytokine production [PMID 39947179]

Gene products: ARFGAP2, STING1